Caption: Proposed biosynthetic pathway of Zn-BChl in the bchD mutant. The solid line denotes negative feedback activity of heme on ALA synthase. The dotted line denotes proposed PPIX feedback on ALA synthase. Enzymes shown are as follows. ALA-synthase, δ-aminolevulinic synthase; HemH, ferrochelatase; BchM, S-Adenosylmethionine:magnesium protoporphyrin IX O-methyltransferase; BchE and AcsF, magnesium protoporphyrin IX monomethyl ester cyclases; BciA and BchJ, 8-vinyl reductase; BchLNB, protochlorophyllide reductase; BchF, 3-vinyl bacteriochlorophyllide a hydroxylase; BchC, 3-hydroxyethyl bacteriochlorophyllide a dehydrogenase; BchXYZ, chlorin reductase; BchG, bacteriochlorophyll synthase; BchP, geranylgeranyl reductase. Metabolites shown are as follows. Succ-CoA, succinyl-CoA; Gly, glycine; δ-ALA, δ-aminolevulinic acid; PPIX, protoporphyrin IX; Zn-PPIX, Zn-protoporphyrin IX; Zn-PPIX-MME, Zn-protoporphyrin IX monomethyl ester; DV-Zn-PChlide, divinyl-Zn-protochlorophyllide; Zn-BChl, Zn-bacteriochlorophyll a.
Paper: A bchD (Magnesium Chelatase) Mutant of Rhodobacter sphaeroides Synthesizes Zinc Bacteriochlorophyll through Novel Zinc-containing Intermediates. Paul R. Jaschke, et al. J Biol Chem. 2011 Jun 10;286(23):20313-20322. PMC3121458, F7
Pathway figure: Proposed biosynthetic pathway of Zn-BChl in the bchD mutant
